beauvericin
organism not stated, Comparative Toxicogenomics Database, MeSH C004456

Beauvericin results in decreased activity of protein:
- NR3C1, PGR (PMID 27234500)
